Phosphatidic Acids
Bos taurus, Comparative Toxicogenomics Database, MeSH D010712

Phosphatidic Acids results in increased expression of protein:
- CCND1 (PMID 18621911)

Phosphatidic Acids results in increased phosphorylation of protein:
- MTOR (PMID 18621911)

Interactions in context:
- Phosphatidic Acids inhibits the reaction [1-Butanol inhibits the reaction [Serotonin results in increased expression of CCND1 protein]] (PMID 18621911)
- Phosphatidic Acids results in increased phosphorylation of and results in increased activity of MAPK1 protein (PMID 18621911)
- Phosphatidic Acids results in increased phosphorylation of and results in increased activity of MAPK3 protein (PMID 18621911)
- [Phosphatidic Acids results in increased phosphorylation of MTOR protein] which results in increased phosphorylation of RPS6KB1 protein (PMID 18621911)
- [Phosphatidic Acids results in increased phosphorylation of MTOR protein] which results in increased phosphorylation of RPS6 protein (PMID 18621911)
